Differentiation of white and brown adipocyte
Homo sapiens pathway, WikiPathways WP2895
Classified as: regulatory pathway; white fat cell; preadipocyte; brown fat cell

Development of white versus brown adipocytes (figure from Handbook of Obesity). Transcription factors and nuclear regulators controlling the development of white versus brown adipocytes are shown in the pathway. 
At the bottom a selection of identified markers of white and brown adipocytes were added (from Nascimento et al).

How the pathway is wired (the order is not curated; it follows the arrows of the diagram):
1. Vascular progenitors => Preadipocyte (stimulated by BMP7:SMAD9:SMAD5:SMAD1 complex, ZNF423)
2. Vascular progenitors => Preadipocyte (stimulated by BMP2:BMP4:SMAD1:SMAD9:SMAD5 complex, ZNF423)
3. Preadipocyte => White adipocyte (ADIPOQ, LEP, SLC7A10, HOXC9, HOXC8) (inhibited by PRDM16; stimulated by PPARG, CEBPA, CEBPG:CEBPB complex)
4. Preadipocyte => Brown adipocyte (ZIC1, EBF3, HSPB7, EVA1 (MPZL2), CIDEA, PRDM16) (stimulated by PPARG, CEBPA, PLAC8:CEBPB:PRDM16 complex, PPARGC1A:PPARGC1B complex)

Members (25): ZIC1, PLAC8, PPARGC1A, PPARGC1B, BMP2, BMP4, SMAD1, SMAD9, CEBPB, CEBPG, PRDM16, BMP7, EBF3, ADIPOQ, LEP, CEBPA, SLC7A10, PPARG, SMAD5, HSPB7, HOXC9, ZNF423, MPZL2, CIDEA, HOXC8

Notes on components:
- PPARGC1A: "PGC-1α" originally
- PPARGC1B: "PGC-1β" originally
- SMAD9: "Smad8" originally
- CEBPB: "C/EBPβ" originally
- CEBPG: "C/EBPδ" originally
- ADIPOQ: "Adiponectin" originally
- LEP: "Leptin" originally
- CEBPA: "C/EBPα" originally
- SLC7A10: "ASC-1" originally
- PPARG: "PPARγ" originally
- ZNF423: "Zfp423" originally
References:
- Nascimento EB et al. (2014) Fat cells gain new identities. Sci Transl Med. PMID 25080474
- George A. Bray et al. (2014) Handbook of Obesity (3rd edition) CRC Press. ISBN 9781842145562